MNXR173425: acyl-CoA:malonyl-CoA C-acyltransferase(decarboxylating, oxoacyl- and enoyl-reducing and thioester-hydrolysing)

Reaction: acetyl-CoA (MNXM1104266) + malonyl-CoA (MNXM1106093) + NADPH (MNXM738702) = 2 CO2 (MNXM13) + 2 NADP(+) (MNXM5) + Higher fatty acid (MNXM726859) + 2 CoA (MNXM727276) + 2 H2O (WATER)
Not balanced or not checked.
Compounds:
- acetyl-CoA (MNXM1104266; chebi:57288), C23H34N7O17P3S, charge -4, SMILES CC(=O)SCCNC(=O)CCNC(=O)[C@H](O)C(C)(C)COP(=O)([O-])OP(=O)([O-])OC[C@H]1O[C@@H](N2C=NC3=C2N=CN=C3N)[C@H](O)[C@@H]1OP(=O)([O-])[O-]
- malonyl-CoA (MNXM1106093; chebi:57384), C24H33N7O19P3S, charge -5, SMILES CC(C)(COP(=O)([O-])OP(=O)([O-])OC[C@H]1O[C@@H](N2C=NC3=C2N=CN=C3N)[C@H](O)[C@@H]1OP(=O)([O-])[O-])[C@@H](O)C(=O)NCCC(=O)NCCSC(=O)CC(=O)[O-]
- NADPH (MNXM738702; chebi:57783), C21H26N7O17P3, charge -4, SMILES NC(=O)C1=CN([C@@H]2O[C@H](COP(=O)([O-])OP(=O)([O-])OC[C@H]3O[C@@H](N4C=NC5=C4N=CN=C5N)[C@H](OP(=O)([O-])[O-])[C@@H]3O)[C@@H](O)[C@H]2O)C=CC1
- CO2 (MNXM13; chebi:16526), CO2, charge 0, SMILES O=C=O
- NADP(+) (MNXM5; chebi:58349), C21H25N7O17P3, charge -3, SMILES NC(=O)C1=CC=C[N+]([C@@H]2O[C@H](COP(=O)([O-])OP(=O)([O-])OC[C@H]3O[C@@H](N4C=NC5=C4N=CN=C5N)[C@H](OP(=O)([O-])[O-])[C@@H]3O)[C@@H](O)[C@H]2O)=C1
- Higher fatty acid (MNXM726859; seedM:cpd00487), C3H5O2*, charge 0, SMILES [*]CCC(=O)O
- CoA (MNXM727276; chebi:57287), C21H32N7O16P3S, charge -4, SMILES CC(C)(COP(=O)([O-])OP(=O)([O-])OC[C@H]1O[C@@H](N2C=NC3=C2N=CN=C3N)[C@H](O)[C@@H]1OP(=O)([O-])[O-])[C@@H](O)C(=O)NCCC(=O)NCCS
- H2O (WATER; mnx:WATER), H2O, charge 0, SMILES [H]O[H]
EC numbers: 2.3.1.85 (fatty-acid synthase system)

The same reaction in each source database:
- ModelSEED rxn15527 (acyl-CoA:malonyl-CoA C-acyltransferase(decarboxylating, oxoacyl- and enoyl-reducing and thioester-hydrolysing); R05188): NADPH + Acetyl-CoA + H+ + Malonyl-CoA = 2 H2O + 2 NADP + 2 CoA + 2 CO2 + Higher fatty acid
